Glyoxylate cycle in Sinorhizobium medicae (strain WSM419) (Ensifer medicae)

Class: Carbohydrate metabolism

Sub-pathway: (S)-malate from isocitrate
Step 2 of 2: Malate synthase G, gene glcB (Smed_3270), UniProt A6UEL4, EC 2.3.3.9
  glyoxylate + acetyl-CoA + H2O = (S)-malate + CoA + H(+) [RHEA:18181]
  Cofactors: Mg(2+)
  Location: Cytoplasm
  Function: Involved in the glycolate utilization. Catalyzes the condensation and subsequent hydrolysis of acetyl-coenzyme A (acetyl-CoA) and glyoxylate to form malate and CoA.
  Evidence for the pathway: by sequence model
